# dppA to dppE operon

Organism: Bacillus subtilis 168
Source: SubtiWiki

Genes in order:
1. dppA (BSU_12920): D-alanyl-aminopeptidase
2. dppB (BSU_12930): dipeptide ABC transporter (permease)
3. dppC (BSU_12940): dipeptide ABC transporter (permease)
4. dppD (BSU_12950): dipeptide ABC transporter (ATP-binding protein)
5. dppE (BSU_12960): dipeptide ABC transporter (dipeptide-binding protein)

Repressed by: codY
Sigma factor: sigA
